ZBTB43 (zinc finger and BTB domain containing 43)
Signalling relations curated in SPIKE. Organism: Homo sapiens.

Interacts with: MCM10 (IP) [PMID 16189514]; GORASP2 (IP) [PMID 16713569]; ARRB1 (IP) [PMID 16189514]; LMO3 (IP) [PMID 16189514, 16713569]; LNX1 (IP) [PMID 16189514, 16713569]; TRAF2 (IP) [PMID 16189514, 16713569]; ZNF417 (IP) [PMID 16189514]; ELOA2 (IP) [PMID 16189514, 16713569]